NAD(P)H-dependent anabolic L-arginine dehydrogenase, DauB (dauB, PA3862)

Organism: Pseudomonas aeruginosa PAO1
Location: Cytoplasmic

Reactions:
5-guanidino-2-oxo-pentanoate + ammonium + NAD(P)H + H+ => L-arginine + NAD(P)+ + H2O